Caption: Schematic overview of the interaction between l‐lysine and H. biformis in regulating intestinal barrier function and anxiety‐like behaviour. A decrease in l‐lysine promotes H. biformis growth, which is beneficial for the reconstruction of impaired intestinal barrier function. Both l‐lysine deficiency and H. biformis growth aggravate anxiety‐like behaviours. l‐lysine inhibits the growth of H. biformis, potentially by the downregulation of its carbohydrate and energy metabolism pathways
Paper: A reciprocal interaction between L‐lysine and Holdemanella biformis modulates intestinal barrier function and anxiety in irritable bowel syndrome. Chun‐Hui Jiang, et al. IMetaOmics. 2025 Sep;2(3). PMC12805995, F7
Pathway figure: The interaction between l‐lysine and H
